MNXR199877: reaction in the MetaNetX namespace

Reaction: CO2 + an [AntC non-ribosomal peptide synthase] + antimycin intermediate 3-[AntD polyketide synthase] + CoA = a 2-carboxy-CoA + a holo [AntD polyketide synthase] + antimycin intermediate 2-[AntC non-ribosomal peptide synthase]
Not balanced or not checked.
Compounds:
- CO2 (MNXM13; chebi:16526), CO2, charge 0, SMILES O=C=O
- an [AntC non-ribosomal peptide synthase] (MNXM1562700; metacycM:AntC-NRPS), C14H25N3O8PS*2, charge -1, SMILES [*]N[C@@H](COP(=O)([O-])OCC(C)(C)[C@@H](O)C(=O)NCCC(=O)NCCS)C([*])=O
- antimycin intermediate 3-[AntD polyketide synthase] (MNXM1562928; metacycM:Intermediate-3-AntD), C31H42N5O16PS*3, charge -1, SMILES [*]N[C@@H](COP(=O)([O-])OCC(C)(C)[C@@H](O)C(=O)NCCC(=O)NCCSC(=O)[C@H]([*])C(=O)[C@H](C)OC(=O)[C@@H](NC(=O)C1=CC=CC(NC=O)=C1O)[C@@H](C)O)C([*])=O
- CoA (MNXM727276; chebi:57287), C21H32N7O16P3S, charge -4, SMILES CC(C)(COP(=O)([O-])OP(=O)([O-])OC[C@H]1O[C@@H](N2C=NC3=C2N=CN=C3N)[C@H](O)[C@@H]1OP(=O)([O-])[O-])[C@@H](O)C(=O)NCCC(=O)NCCS
- a 2-carboxy-CoA (MNXM1562596; metacycM:2-Carboxy-Acyl-CoAs), C26H36N7O19P3S*, charge -5, SMILES [*]CCC(C(=O)[O-])C(=O)SCCNC(=O)CCNC(=O)[C@H](O)C(C)(C)COP(=O)([O-])OP(=O)([O-])OC[C@H]1O[C@@H](N2C=NC3=C2N=CN=C3N)[C@H](O)[C@@H]1OP(=O)([O-])[O-]
- a holo [AntD polyketide synthase] (MNXM1562701; metacycM:AntD-PKS), C14H25N3O8PS*2, charge -1, SMILES [*]N[C@@H](COP(=O)([O-])OCC(C)(C)[C@@H](O)C(=O)NCCC(=O)NCCS)C([*])=O
- antimycin intermediate 2-[AntC non-ribosomal peptide synthase] (MNXM1562927; metacycM:Intermediate-2-AntC), C29H41N5O15PS*2, charge -1, SMILES [*]N[C@@H](COP(=O)([O-])OCC(C)(C)[C@@H](O)C(=O)NCCC(=O)NCCSC(=O)[C@H](C)OC(=O)[C@@H](NC(=O)C1=CC=CC(NC=O)=C1O)[C@@H](C)O)C([*])=O

The same reaction in each source database:
- MetaCyc RXN-23205: antimycin intermediate 2-[AntC non-ribosomal peptide synthase] + a 2-carboxy-CoA + a holo [AntD polyketide synthase] + H+ => antimycin intermediate 3-[AntD polyketide synthase] + an [AntC non-ribosomal peptide synthase] + coenzyme A + CO2
